ZINC67825876
Rattus norvegicus, Comparative Toxicogenomics Database, MeSH C000618333

Effects on cell and tissue processes:
- ZINC67825876 inhibits the reaction [[Adenosine Triphosphate results in increased activity of P2RX3 protein] which affects calcium ion homeostasis], in HEK293 Cells (PMID 27481062)
